GGPS6, geranylgeranyl pyrophosphate synthase 6 (Arabidopsis thaliana)
============================================================

Lipid-related gene in the LIPID MAPS Proteome Database (LMP010355). Gene ID 841377. UniProt O22043.

Synonyms: F14J22.23; geranylgeranyl pyrophosphate synthase 6; GGPS6
Alternate names: geranylgeranyl pyrophosphate synthase 6
EC Number: 2.5.1.-
Summary: encodes a mitochondria-targeted geranylgeranyl pyrophosphate synthase
Catalytic Activity: (2E,6E)-farnesyl diphosphate + isopentenyl diphosphate = diphosphate + geranylgeranyl diphosphate.
Catalytic Activity: Dimethylallyl diphosphate + isopentenyl diphosphate = diphosphate + geranyl diphosphate.
Catalytic Activity: Geranyl diphosphate + isopentenyl diphosphate = diphosphate + (2E,6E)-farnesyl diphosphate.
Cofactor: Name=Mg(2+); Xref=ChEBI:CHEBI:18420; Evidence={ECO:0000250}; Note=Binds 3 Mg(2+) ions per subunit. {ECO:0000250};
Function: Catalyzes the trans-addition of the three molecules of IPP onto DMAPP to form geranylgeranyl pyrophosphate.
Pathway: Isoprenoid biosynthesis; farnesyl diphosphate biosynthesis; farnesyl diphosphate from geranyl diphosphate and isopentenyl diphosphate: step 1/1.
Pathway: Isoprenoid biosynthesis; geranyl diphosphate biosynthesis; geranyl diphosphate from dimethylallyl diphosphate and isopentenyl diphosphate: step 1/1.
Pathway: Isoprenoid biosynthesis; geranylgeranyl diphosphate biosynthesis; geranylgeranyl diphosphate from farnesyl diphosphate and isopentenyl diphosphate: step 1/1.
Similarity: Belongs to the FPP/GGPP synthase family. {ECO:0000305}.
Subcellular Location: Mitochondrion {ECO:0000269 PubMed:10759500, ECO:0000269 PubMed:9349257}.
Subunit: Monomer. {ECO:0000250}.
KEGG pathways: Biosynthesis of secondary metabolites; Metabolic pathways; Terpenoid backbone biosynthesis
GO function: dimethylallyltranstransferase activity (IEA); farnesyltranstransferase activity (IDA); geranyltranstransferase activity (IEA); metal ion binding (IEA)
GO process: carotenoid biosynthetic process (IEA); farnesyl diphosphate biosynthetic process (IEA); geranyl diphosphate biosynthetic process (IEA); geranylgeranyl diphosphate biosynthetic process (IEA); isoprenoid biosynthetic process (TAS)
GO component: mitochondrion (IDA)
Domains: Isoprenoid synthase domain; Polyprenyl synthetase; Polyprenyl synthetase-related